Hdac1: innate immunity interactions
Curated in InnateDB. Organism: Mus musculus.

- Apc2 interacts with Hdac1 (physical association; Apc2 dna). chromatin immunoprecipitation assays, stem cell, blastocyst, PMID 16940178
- Ass1 interacts with Hdac1 (physical association; Ass1 dna). chromatin immunoprecipitation assays, stem cell, blastocyst, PMID 16940178
- Cflar interacts with Hdac1 (physical association; Cflar dna). chromatin immunoprecipitation assay, splenocyte, PMID 21346255
- Complex of 3 interactors (physical association). anti bait coimmunoprecipitation, dendritic cell, bone marrow, PMID 26287468
- Daxx interacts with Hdac1 (physical association). anti bait coimmunoprecipitation, peritoneal macrophage, PMID 24550390; coimmunoprecipitation, peritoneal macrophage, PMID 24550390; anti tag coimmunoprecipitation, epithelial cell, embryonic kidney cell line, PMID 24550390
- Gja1 interacts with Hdac1 (physical association; Gja1 dna). chromatin immunoprecipitation assays, stem cell, blastocyst, PMID 16940178
- Hdac1 interacts with Alpl (physical association; Alpl dna). chromatin immunoprecipitation assay, fibroblast, embryonic fibroblast cell line, PMID 22270475
- Hdac1 interacts with Gbp2 (physical association; Gbp2 dna). chromatin immunoprecipitation assays, stem cell, blastocyst, PMID 16940178
- Hdac1 interacts with Il6 (physical association; Il6 dna). chromatin immunoprecipitation assay, peritoneal macrophage, PMID 24550390; chromatin immunoprecipitation assay, dendritic cell, bone marrow, PMID 26287468
- Hdac1 interacts with Il6 (transcriptional regulation; Il6 dna). chromatin immunoprecipitation assay, peritoneal macrophage, PMID 24550390
- Hdac1 interacts with Nfkb1 (physical association). anti bait coimmunoprecipitation, PMID 11931769; anti bait coimmunoprecipitation, pro-B cell, peripheral blood, PMID 21346255; affinity chromatography technology, PMID 11931769
- Hdac1 interacts with Zbtb16 (physical association). anti bait coimmunoprecipitation, macrophage, bone marrow, PMID 19523849; affinity chromatography technology, PMID 23086144; affinity chromatography technology, PMID 19523849
- Hdac2 interacts with Hdac1 (physical association). anti bait coimmunoprecipitation, stem cell, blastocyst, PMID 16940178; affinity chromatography technology, PMID 16109738; anti bait coimmunoprecipitation, PMID 22297846; anti bait coimmunoprecipitation, PMID 20404188; anti bait coimmunoprecipitation, PMID 19424149
- Hes1 physically interacts with Hdac1 (physical interaction; Hes1 dna). chromatin immunoprecipitation assays, fibroblast, fibroblast cell line, PMID 15536134
- Irf1 interacts with Hdac1 (physical association; Irf1 dna). chromatin immunoprecipitation assays, stem cell, blastocyst, PMID 16940178
- Junb interacts with Hdac1 (physical association; Junb dna). chromatin immunoprecipitation assays, stem cell, blastocyst, PMID 16940178
- Prss1 interacts with Hdac1 (physical association; Prss1 dna). chromatin immunoprecipitation assays, stem cell, blastocyst, PMID 16940178
- Relb physically interacts with Hdac1 (physical interaction). chromatin immunoprecipitation assays, dendritic cell, bone marrow, PMID 16239345
- Rxra interacts with Hdac1 (physical association). chromatin immunoprecipitation assays, macrophage, bone marrow, PMID 17074929
- Tet2 interacts with Hdac1 (physical association). affinity chromatography technology, PMID 21490601; coimmunoprecipitation, dendritic cell, bone marrow, PMID 26287468